# OryR regulon

Organism: Xanthomonas oryzae pv. oryzae KACC 10331
Source: CollecTF

Activated targets (2):
- XOO2619: site ACCTCATGACGCTGGCAACA at NC_006834.1:2778256-2778275, DNA-array expression analysis, GUS reporter gene assay, qRT-PCR [RNA], Visual sequence inspection, PMID 23083431
- XOO1269: site ACCTGTGAGATTTGCCAGTT at NC_006834.1:1300122-1300141, GUS reporter gene assay, Visual sequence inspection, PMID 19028884

Regulator gene: Q5H3E9
